GTP cyclohydrolase 1 (gene GCH1, UniProt P30793, HMDBP00938, locus 14q22.1-q22.2); also called GTP cyclohydrolase I, GTP-CH-I

Organism: Homo sapiens
EC: 3.5.4.16
Location: Nucleus; Cytoplasm
General function: Involved in GTP cyclohydrolase I activity
Specific function: Positively regulates nitric oxide synthesis in umbilical vein endothelial cells (HUVECs). May be involved in dopamine synthesis. May modify pain sensitivity and persistence. Isoform GCH-1 is the functional enzyme, the potential function of the enzymatically inactive isoforms remains unknown.
Domains: GTP_cyclohydroI (PF01227)

Reactions
Guanosine triphosphate + Water = Formic acid + 2-amino-4-hydroxy-6-(erythro-1,2,3-trihydroxypropyl)-dihydropteridine triphosphate (experimental data)
Guanosine triphosphate + Water = Formamidopyrimidine nucleoside triphosphate (experimental data; R00428)
Dihydroneopterin triphosphate + Water = 2,5-Diamino-6-(5'-triphosphoryl-3',4'-trihydroxy-2'-oxopentyl)-amino-4-oxopyrimidine (experimental data; R04639)
reaction R05046 (experimental data)
2,5-Diaminopyrimidine nucleoside triphosphate = 2,5-Diamino-6-(5'-triphosphoryl-3',4'-trihydroxy-2'-oxopentyl)-amino-4-oxopyrimidine (experimental data; R05048)

Pathways
7,8-dihydroneopterin triphosphate biosynthesis; Dopa-responsive dystonia (SMP00486); Folate biosynthesis (map00790); Hyperphenylalaniemia due to guanosine triphosphate cyclohydrolase deficiency (SMP00487); Hyperphenylalaninemia due to 6-pyruvoyltetrahydropterin synthase deficiency (ptps) (SMP00488); Hyperphenylalaninemia due to dhpr-deficiency (SMP00489); Pterine Biosynthesis (SMP00005); Segawa syndrome (SMP00490); Sepiapterin reductase deficiency (SMP00491)

Associated metabolites
Guanosine triphosphate; Formamidopyrimidine nucleoside triphosphate; 2,5-Diaminopyrimidine nucleoside triphosphate; 2,5-Diamino-6-(5'-triphosphoryl-3',4'-trihydroxy-2'-oxopentyl)-amino-4-oxopyrimidine; Dihydroneopterin triphosphate; Tetrahydrobiopterin (PMID 9165069); Formic acid; Water; Isopropyl alcohol (PMID 17139284, 17016423); Guanine (PMID 11752352)

Gene Ontology
Biological process: regulation of blood pressure; response to lipopolysaccharide; protein homooligomerization; induction of apoptosis; nitric oxide biosynthetic process; vasodilation; response to pain; response to interferon-gamma; response to tumor necrosis factor; tetrahydrofolate biosynthetic process; regulation of lung blood pressure; protein heterooligomerization; positive regulation of nitric-oxide synthase activity; neuromuscular process controlling posture; 7,8-dihydroneopterin 3'-triphosphate biosynthetic process; negative regulation of blood pressure; GTP catabolic process; dopamine biosynthetic process; tetrahydrobiopterin biosynthetic process
Cellular component: cytosol; protein complex; nuclear membrane; cytoplasmic vesicle
Component: cell part; intracellular part; cytoplasm
Function: hydrolase activity, acting on carbon-nitrogen (but not peptide) bonds; hydrolase activity, acting on carbon-nitrogen (but not peptide) bonds, in cyclic amidines; hydrolase activity; catalytic activity; cyclohydrolase activity; gtp cyclohydrolase activity; gtp cyclohydrolase i activity
Molecular function: coenzyme binding; GTP cyclohydrolase I activity; GTP binding; zinc ion binding; calcium ion binding
Process: metabolic process; cellular aromatic compound metabolic process; cellular metabolic process; folic acid and derivative metabolic process; folic acid and derivative biosynthetic process; tetrahydrofolate biosynthetic process

References
PMID 15489334, PMID 19690332, PMID 9222755, PMID 1520321, PMID 8068008, PMID 8695054, PMID 11284739, PMID 8666288, PMID 1482676, PMID 7730309, PMID 3753653, PMID 2500984, PMID 2463916, PMID 7678411, PMID 9445252, PMID 12176133, PMID 12002810, PMID 12607127, PMID 14646243, PMID 14717702, PMID 16338639, PMID 15604419, PMID 15649650, PMID 16848765, PMID 16778797, PMID 16696853, PMID 17057711, PMID 17704208, PMID 11087827, PMID 7874165, PMID 7501255, PMID 8957022, PMID 8852666, PMID 9120469, PMID 9328244, PMID 9667588, PMID 9778264, PMID 10987649, PMID 10582612, PMID 10208576, PMID 10076897, PMID 10825351, PMID 11113234, PMID 12391354, PMID 17101830